# Apobr, apolipoprotein B receptor (Mus musculus)

Lipid-related gene in the LIPID MAPS Proteome Database (LMP000660). Gene ID 171504. UniProt Q8VBT6.

Synonyms: Apob-48r; Apob48r
Alternate names: apolipoprotein B receptor; apolipoprotein B48 receptor; apolipoprotein B-48 receptor; apolipoprotein B-100 receptor
Map Location: 7 F3 7
Function: Macrophage receptor that binds to the apolipoprotein B48 (APOB) of dietary triglyceride (TG)-rich lipoproteins (TRL) or to a like domain of APOB in hypertriglyceridemic very low density lipoprotein (HTG-VLDL). Binds and internalizes TRL when out of the context of the macrophage. May provide essential lipids to reticuloendothelial cells. Could also be involved in foam cell formation with elevated TRL and remnant lipoprotein (RLP). Mediates the rapid high-affinity uptake of chylomicrons (CM), HTG- VLDL, and trypsinized (tryp) VLDL devoid of APOE in vitro in macrophages. {ECO:0000269 PubMed:12177162}.
Induction: Increased in high-fat diet ATM (adipose tissue macrophages). {ECO:0000269 PubMed:17192460}.
Ptm: There are 2 forms in macrophages, the membrane-binding proteins 200 kDa (MBP 200) and 235 kDa (MBP 235), that can be reduced into a single active ligand-binding species with intermediate mobility (MBP 200R). {ECO:0000250}.
Subcellular Location: Cell membrane {ECO:0000250}; Peripheral membrane protein {ECO:0000250}. Note=Binds monocyte-macrophage membrane. Thought to be anchored in the membrane through an interaction with an integral membrane protein (By similarity). {ECO:0000250}.
Subunit: Homodimer. {ECO:0000250}.
Tissue Specificity: Highly expressed in spleen, lung and skeletal muscle, and weakly in brain, heart, kidney, and testis. {ECO:0000269 PubMed:12177162}.
GO function: very-low-density lipoprotein particle receptor activity (IDA)
GO process: cholesterol metabolic process (IEA); lipid transport (IEA); receptor-mediated endocytosis (IDA); triglyceride metabolic process (IDA)
GO component: chylomicron (IEA); low-density lipoprotein particle (IEA); plasma membrane (IEA); very-low-density lipoprotein particle (IEA)
Domains: Apolipoprotein B receptor